Curated chemical-gene interactions, Comparative Toxicogenomics Database (part 6 of 7)
Organism: Mus musculus

- [the compound results in increased abundance of N-(1,3-dimethylbutyl)-N'-phenyl-p-phenylenediamine quinone] which results in increased expression of RPL37A mRNA (PMID 38574660)
- [the compound results in increased abundance of N-(1,3-dimethylbutyl)-N'-phenyl-p-phenylenediamine quinone] which results in increased expression of RPL38 mRNA (PMID 38574660)
- [the compound results in increased abundance of N-(1,3-dimethylbutyl)-N'-phenyl-p-phenylenediamine quinone] which results in increased expression of RPL41 mRNA (PMID 38574660)
- [the compound results in increased abundance of N-(1,3-dimethylbutyl)-N'-phenyl-p-phenylenediamine quinone] which results in decreased expression of RPP14 mRNA (PMID 38574660)
- [the compound results in increased abundance of N-(1,3-dimethylbutyl)-N'-phenyl-p-phenylenediamine quinone] which results in increased expression of RPS25-PS1 mRNA (PMID 38574660)
- [the compound results in increased abundance of N-(1,3-dimethylbutyl)-N'-phenyl-p-phenylenediamine quinone] which results in increased expression of RPS27 mRNA (PMID 38574660)
- [the compound results in increased abundance of N-(1,3-dimethylbutyl)-N'-phenyl-p-phenylenediamine quinone] which results in increased expression of RPS28 mRNA (PMID 38574660)
- [the compound results in increased abundance of N-(1,3-dimethylbutyl)-N'-phenyl-p-phenylenediamine quinone] which results in increased expression of RPS29 mRNA (PMID 38574660)
- [the compound results in increased abundance of N-(1,3-dimethylbutyl)-N'-phenyl-p-phenylenediamine quinone] which results in decreased expression of RPS6KA2 mRNA (PMID 38574660)
- [the compound results in increased abundance of N-(1,3-dimethylbutyl)-N'-phenyl-p-phenylenediamine quinone] which results in decreased expression of RPS6KA3 mRNA (PMID 38574660)
- [the compound results in increased abundance of N-(1,3-dimethylbutyl)-N'-phenyl-p-phenylenediamine quinone] which results in decreased expression of RPS6KA5 mRNA (PMID 38574660)
- [the compound results in increased abundance of N-(1,3-dimethylbutyl)-N'-phenyl-p-phenylenediamine quinone] which results in decreased expression of RRAGB mRNA (PMID 38574660)
- [the compound results in increased abundance of N-(1,3-dimethylbutyl)-N'-phenyl-p-phenylenediamine quinone] which results in decreased expression of RRAS2 mRNA (PMID 38574660)
- [the compound results in increased abundance of N-(1,3-dimethylbutyl)-N'-phenyl-p-phenylenediamine quinone] which results in increased expression of RSPH6A mRNA (PMID 38574660)
- [the compound results in increased abundance of N-(1,3-dimethylbutyl)-N'-phenyl-p-phenylenediamine quinone] which results in increased expression of RSPH9 mRNA (PMID 38574660)
- [the compound results in increased abundance of N-(1,3-dimethylbutyl)-N'-phenyl-p-phenylenediamine quinone] which results in decreased expression of RTL4 mRNA (PMID 38574660)
- [the compound results in increased abundance of N-(1,3-dimethylbutyl)-N'-phenyl-p-phenylenediamine quinone] which results in increased expression of S1PR3 mRNA (PMID 38574660)
- [the compound results in increased abundance of N-(1,3-dimethylbutyl)-N'-phenyl-p-phenylenediamine quinone] which results in increased expression of SAA3 mRNA (PMID 38574660)
- [the compound results in increased abundance of N-(1,3-dimethylbutyl)-N'-phenyl-p-phenylenediamine quinone] which results in increased expression of SALL3 mRNA (PMID 38574660)
- [the compound results in increased abundance of N-(1,3-dimethylbutyl)-N'-phenyl-p-phenylenediamine quinone] which results in increased expression of SAMD4B mRNA (PMID 38574660)
- [the compound results in increased abundance of N-(1,3-dimethylbutyl)-N'-phenyl-p-phenylenediamine quinone] which results in decreased expression of SAMD9L mRNA (PMID 38574660)
- [the compound results in increased abundance of N-(1,3-dimethylbutyl)-N'-phenyl-p-phenylenediamine quinone] which results in decreased expression of SAMTOR mRNA (PMID 38574660)
- [the compound results in increased abundance of N-(1,3-dimethylbutyl)-N'-phenyl-p-phenylenediamine quinone] which results in increased expression of SARDH mRNA (PMID 38574660)
- [the compound results in increased abundance of N-(1,3-dimethylbutyl)-N'-phenyl-p-phenylenediamine quinone] which results in increased expression of SAYSD1 mRNA (PMID 38574660)
- [the compound results in increased abundance of N-(1,3-dimethylbutyl)-N'-phenyl-p-phenylenediamine quinone] which results in decreased expression of SCAF11 mRNA (PMID 38574660)
- [the compound results in increased abundance of N-(1,3-dimethylbutyl)-N'-phenyl-p-phenylenediamine quinone] which results in decreased expression of SCAF8 mRNA (PMID 38574660)
- [the compound results in increased abundance of N-(1,3-dimethylbutyl)-N'-phenyl-p-phenylenediamine quinone] which results in decreased expression of SCARA3 mRNA (PMID 38574660)
- [the compound results in increased abundance of N-(1,3-dimethylbutyl)-N'-phenyl-p-phenylenediamine quinone] which results in decreased expression of SCRN1 mRNA (PMID 38574660)
- [the compound results in increased abundance of N-(1,3-dimethylbutyl)-N'-phenyl-p-phenylenediamine quinone] which results in increased expression of SCRT1 mRNA (PMID 38574660)
- [the compound results in increased abundance of N-(1,3-dimethylbutyl)-N'-phenyl-p-phenylenediamine quinone] which results in increased expression of SDF2L1 mRNA (PMID 38574660)
- [the compound results in increased abundance of N-(1,3-dimethylbutyl)-N'-phenyl-p-phenylenediamine quinone] which results in decreased expression of SELENOP mRNA (PMID 38574660)
- [the compound results in increased abundance of N-(1,3-dimethylbutyl)-N'-phenyl-p-phenylenediamine quinone] which results in decreased expression of SEMA3C mRNA (PMID 38574660)
- [the compound results in increased abundance of N-(1,3-dimethylbutyl)-N'-phenyl-p-phenylenediamine quinone] which results in decreased expression of SEPHS1 mRNA (PMID 38574660)
- [the compound results in increased abundance of N-(1,3-dimethylbutyl)-N'-phenyl-p-phenylenediamine quinone] which results in decreased expression of SEPTIN14 mRNA (PMID 38574660)
- [the compound results in increased abundance of N-(1,3-dimethylbutyl)-N'-phenyl-p-phenylenediamine quinone] which results in decreased expression of SERPINA3A mRNA (PMID 38574660)
- [the compound results in increased abundance of N-(1,3-dimethylbutyl)-N'-phenyl-p-phenylenediamine quinone] which results in decreased expression of SERPINA5 mRNA (PMID 38574660)
- [the compound results in increased abundance of N-(1,3-dimethylbutyl)-N'-phenyl-p-phenylenediamine quinone] which results in decreased expression of SFT2D2 mRNA (PMID 38574660)
- [the compound results in increased abundance of N-(1,3-dimethylbutyl)-N'-phenyl-p-phenylenediamine quinone] which results in decreased expression of SGPL1 mRNA (PMID 38574660)
- [the compound results in increased abundance of N-(1,3-dimethylbutyl)-N'-phenyl-p-phenylenediamine quinone] which results in decreased expression of SGPP1 mRNA (PMID 38574660)
- [the compound results in increased abundance of N-(1,3-dimethylbutyl)-N'-phenyl-p-phenylenediamine quinone] which results in decreased expression of SGPP1 protein (PMID 38574660)
- [the compound results in increased abundance of N-(1,3-dimethylbutyl)-N'-phenyl-p-phenylenediamine quinone] which results in decreased expression of SH2D4A mRNA (PMID 38574660)
- [the compound results in increased abundance of N-(1,3-dimethylbutyl)-N'-phenyl-p-phenylenediamine quinone] which results in decreased expression of SH3GL2 mRNA (PMID 38574660)
- [the compound results in increased abundance of N-(1,3-dimethylbutyl)-N'-phenyl-p-phenylenediamine quinone] which results in increased expression of SHF mRNA (PMID 38574660)
- [the compound results in increased abundance of N-(1,3-dimethylbutyl)-N'-phenyl-p-phenylenediamine quinone] which results in decreased expression of SHOC2 mRNA (PMID 38574660)
- [the compound results in increased abundance of N-(1,3-dimethylbutyl)-N'-phenyl-p-phenylenediamine quinone] which results in decreased expression of SHPRH mRNA (PMID 38574660)
- [the compound results in increased abundance of N-(1,3-dimethylbutyl)-N'-phenyl-p-phenylenediamine quinone] which results in decreased expression of SIRT1 mRNA (PMID 38574660)
- [the compound results in increased abundance of N-(1,3-dimethylbutyl)-N'-phenyl-p-phenylenediamine quinone] which results in decreased expression of SKAP2 mRNA (PMID 38574660)
- [the compound results in increased abundance of N-(1,3-dimethylbutyl)-N'-phenyl-p-phenylenediamine quinone] which results in increased expression of SLC13A5 mRNA (PMID 38574660)
- [the compound results in increased abundance of N-(1,3-dimethylbutyl)-N'-phenyl-p-phenylenediamine quinone] which results in decreased expression of SLC16A1 mRNA (PMID 38574660)
- [the compound results in increased abundance of N-(1,3-dimethylbutyl)-N'-phenyl-p-phenylenediamine quinone] which results in decreased expression of SLC16A2 mRNA (PMID 38574660)
- [the compound results in increased abundance of N-(1,3-dimethylbutyl)-N'-phenyl-p-phenylenediamine quinone] which results in increased expression of SLC16A3 mRNA (PMID 38574660)
- [the compound results in increased abundance of N-(1,3-dimethylbutyl)-N'-phenyl-p-phenylenediamine quinone] which results in increased expression of SLC17A7 mRNA (PMID 38574660)
- [the compound results in increased abundance of N-(1,3-dimethylbutyl)-N'-phenyl-p-phenylenediamine quinone] which results in decreased expression of SLC24A3 mRNA (PMID 38574660)
- [the compound results in increased abundance of N-(1,3-dimethylbutyl)-N'-phenyl-p-phenylenediamine quinone] which results in increased expression of SLC25A10 mRNA (PMID 38574660)
- [the compound results in increased abundance of N-(1,3-dimethylbutyl)-N'-phenyl-p-phenylenediamine quinone] which results in increased expression of SLC25A28 mRNA (PMID 38574660)
- [the compound results in increased abundance of N-(1,3-dimethylbutyl)-N'-phenyl-p-phenylenediamine quinone] which results in increased expression of SLC25A48 mRNA (PMID 38574660)
- [the compound results in increased abundance of N-(1,3-dimethylbutyl)-N'-phenyl-p-phenylenediamine quinone] which results in decreased expression of SLC25A5 mRNA (PMID 38574660)
- [the compound results in increased abundance of N-(1,3-dimethylbutyl)-N'-phenyl-p-phenylenediamine quinone] which results in decreased expression of SLC25A51 mRNA (PMID 38574660)
- [the compound results in increased abundance of N-(1,3-dimethylbutyl)-N'-phenyl-p-phenylenediamine quinone] which results in decreased expression of SLC26A7 mRNA (PMID 38574660)
- [the compound results in increased abundance of N-(1,3-dimethylbutyl)-N'-phenyl-p-phenylenediamine quinone] which results in increased expression of SLC2A8 mRNA (PMID 38574660)
- [the compound results in increased abundance of N-(1,3-dimethylbutyl)-N'-phenyl-p-phenylenediamine quinone] which results in increased expression of SLC30A3 mRNA (PMID 38574660)
- [the compound results in increased abundance of N-(1,3-dimethylbutyl)-N'-phenyl-p-phenylenediamine quinone] which results in decreased expression of SLC35E2 mRNA (PMID 38574660)
- [the compound results in increased abundance of N-(1,3-dimethylbutyl)-N'-phenyl-p-phenylenediamine quinone] which results in increased expression of SLC35G3 mRNA (PMID 38574660)
- [the compound results in increased abundance of N-(1,3-dimethylbutyl)-N'-phenyl-p-phenylenediamine quinone] which results in increased expression of SLC39A3 mRNA (PMID 38574660)
- [the compound results in increased abundance of N-(1,3-dimethylbutyl)-N'-phenyl-p-phenylenediamine quinone] which results in decreased expression of SLC45A3 mRNA (PMID 38574660)
- [the compound results in increased abundance of N-(1,3-dimethylbutyl)-N'-phenyl-p-phenylenediamine quinone] which results in decreased expression of SLC48A1 mRNA (PMID 38574660)
- [the compound results in increased abundance of N-(1,3-dimethylbutyl)-N'-phenyl-p-phenylenediamine quinone] which results in decreased expression of SLC4A7 mRNA (PMID 38574660)
- [the compound results in increased abundance of N-(1,3-dimethylbutyl)-N'-phenyl-p-phenylenediamine quinone] which results in decreased expression of SLC5A3 mRNA (PMID 38574660)
- [the compound results in increased abundance of N-(1,3-dimethylbutyl)-N'-phenyl-p-phenylenediamine quinone] which results in increased expression of SLC9A5 mRNA (PMID 38574660)
- [the compound results in increased abundance of N-(1,3-dimethylbutyl)-N'-phenyl-p-phenylenediamine quinone] which results in increased expression of SLFNL1 mRNA (PMID 38574660)
- [the compound results in increased abundance of N-(1,3-dimethylbutyl)-N'-phenyl-p-phenylenediamine quinone] which results in increased expression of SLPI mRNA (PMID 38574660)
- [the compound results in increased abundance of N-(1,3-dimethylbutyl)-N'-phenyl-p-phenylenediamine quinone] which results in decreased expression of SMAD4 mRNA (PMID 38574660)
- [the compound results in increased abundance of N-(1,3-dimethylbutyl)-N'-phenyl-p-phenylenediamine quinone] which results in decreased expression of SMARCA1 mRNA (PMID 38574660)
- [the compound results in increased abundance of N-(1,3-dimethylbutyl)-N'-phenyl-p-phenylenediamine quinone] which results in decreased expression of SMARCAD1 mRNA (PMID 38574660)
- [the compound results in increased abundance of N-(1,3-dimethylbutyl)-N'-phenyl-p-phenylenediamine quinone] which results in decreased expression of SMCHD1 mRNA (PMID 38574660)
- [the compound results in increased abundance of N-(1,3-dimethylbutyl)-N'-phenyl-p-phenylenediamine quinone] which results in increased expression of SMG9 mRNA (PMID 38574660)
- [the compound results in increased abundance of N-(1,3-dimethylbutyl)-N'-phenyl-p-phenylenediamine quinone] which results in decreased expression of SMIM10L2A mRNA (PMID 38574660)
- [the compound results in increased abundance of N-(1,3-dimethylbutyl)-N'-phenyl-p-phenylenediamine quinone] which results in increased expression of SMIM23 mRNA (PMID 38574660)
- [the compound results in increased abundance of N-(1,3-dimethylbutyl)-N'-phenyl-p-phenylenediamine quinone] which results in decreased expression of SMOX mRNA (PMID 38574660)
- [the compound results in increased abundance of N-(1,3-dimethylbutyl)-N'-phenyl-p-phenylenediamine quinone] which results in increased expression of SMTNL1 mRNA (PMID 38574660)
- [the compound results in increased abundance of N-(1,3-dimethylbutyl)-N'-phenyl-p-phenylenediamine quinone] which results in increased expression of SNORD58B mRNA (PMID 38574660)
- [the compound results in increased abundance of N-(1,3-dimethylbutyl)-N'-phenyl-p-phenylenediamine quinone] which results in increased expression of SNRPD2 mRNA (PMID 38574660)
- [the compound results in increased abundance of N-(1,3-dimethylbutyl)-N'-phenyl-p-phenylenediamine quinone] which results in decreased expression of SNX10 mRNA (PMID 38574660)
- [the compound results in increased abundance of N-(1,3-dimethylbutyl)-N'-phenyl-p-phenylenediamine quinone] which results in decreased expression of SNX12 mRNA (PMID 38574660)
- [the compound results in increased abundance of N-(1,3-dimethylbutyl)-N'-phenyl-p-phenylenediamine quinone] which results in decreased expression of SNX33 mRNA (PMID 38574660)
- [the compound results in increased abundance of N-(1,3-dimethylbutyl)-N'-phenyl-p-phenylenediamine quinone] which results in decreased expression of SOWAHC mRNA (PMID 38574660)
- [the compound results in increased abundance of N-(1,3-dimethylbutyl)-N'-phenyl-p-phenylenediamine quinone] which results in increased expression of SOX17 mRNA (PMID 38574660)
- [the compound results in increased abundance of N-(1,3-dimethylbutyl)-N'-phenyl-p-phenylenediamine quinone] which results in decreased expression of SP4 mRNA (PMID 38574660)
- [the compound results in increased abundance of N-(1,3-dimethylbutyl)-N'-phenyl-p-phenylenediamine quinone] which results in increased expression of SPACA9 mRNA (PMID 38574660)
- [the compound results in increased abundance of N-(1,3-dimethylbutyl)-N'-phenyl-p-phenylenediamine quinone] which results in increased expression of SPATA25 mRNA (PMID 38574660)
- [the compound results in increased abundance of N-(1,3-dimethylbutyl)-N'-phenyl-p-phenylenediamine quinone] which results in decreased expression of SPATA31H1 mRNA (PMID 38574660)
- [the compound results in increased abundance of N-(1,3-dimethylbutyl)-N'-phenyl-p-phenylenediamine quinone] which results in increased expression of SPATA33 mRNA (PMID 38574660)
- [the compound results in increased abundance of N-(1,3-dimethylbutyl)-N'-phenyl-p-phenylenediamine quinone] which results in increased expression of SPATC1 mRNA (PMID 38574660)
- [the compound results in increased abundance of N-(1,3-dimethylbutyl)-N'-phenyl-p-phenylenediamine quinone] which results in increased expression of SPEER3 mRNA (PMID 38574660)
- [the compound results in increased abundance of N-(1,3-dimethylbutyl)-N'-phenyl-p-phenylenediamine quinone] which results in increased expression of SPEM1 mRNA (PMID 38574660)
- [the compound results in increased abundance of N-(1,3-dimethylbutyl)-N'-phenyl-p-phenylenediamine quinone] which results in increased expression of SPERT mRNA (PMID 38574660)
- [the compound results in increased abundance of N-(1,3-dimethylbutyl)-N'-phenyl-p-phenylenediamine quinone] which results in increased expression of SPMIP6 mRNA (PMID 38574660)
- [the compound results in increased abundance of N-(1,3-dimethylbutyl)-N'-phenyl-p-phenylenediamine quinone] which results in decreased expression of SPON1 mRNA (PMID 38574660)
- [the compound results in increased abundance of N-(1,3-dimethylbutyl)-N'-phenyl-p-phenylenediamine quinone] which results in increased expression of SPPL2B mRNA (PMID 38574660)
- [the compound results in increased abundance of N-(1,3-dimethylbutyl)-N'-phenyl-p-phenylenediamine quinone] which results in increased expression of SPSB3 mRNA (PMID 38574660)
- [the compound results in increased abundance of N-(1,3-dimethylbutyl)-N'-phenyl-p-phenylenediamine quinone] which results in decreased expression of SRBD1 mRNA (PMID 38574660)
- [the compound results in increased abundance of N-(1,3-dimethylbutyl)-N'-phenyl-p-phenylenediamine quinone] which results in increased expression of SRCIN1 mRNA (PMID 38574660)
- [the compound results in increased abundance of N-(1,3-dimethylbutyl)-N'-phenyl-p-phenylenediamine quinone] which results in decreased expression of SRGAP3 mRNA (PMID 38574660)
- [the compound results in increased abundance of N-(1,3-dimethylbutyl)-N'-phenyl-p-phenylenediamine quinone] which results in decreased expression of SRPX mRNA (PMID 38574660)
- [the compound results in increased abundance of N-(1,3-dimethylbutyl)-N'-phenyl-p-phenylenediamine quinone] which results in decreased expression of SSB mRNA (PMID 38574660)
- [the compound results in increased abundance of N-(1,3-dimethylbutyl)-N'-phenyl-p-phenylenediamine quinone] which results in decreased expression of SSR3 mRNA (PMID 38574660)
- [the compound results in increased abundance of N-(1,3-dimethylbutyl)-N'-phenyl-p-phenylenediamine quinone] which results in increased expression of ST6GALNAC2 mRNA (PMID 38574660)
- [the compound results in increased abundance of N-(1,3-dimethylbutyl)-N'-phenyl-p-phenylenediamine quinone] which results in decreased expression of ST7 mRNA (PMID 38574660)
- [the compound results in increased abundance of N-(1,3-dimethylbutyl)-N'-phenyl-p-phenylenediamine quinone] which results in increased expression of STAC3 mRNA (PMID 38574660)
- [the compound results in increased abundance of N-(1,3-dimethylbutyl)-N'-phenyl-p-phenylenediamine quinone] which results in decreased expression of STAMBP mRNA (PMID 38574660)
- [the compound results in increased abundance of N-(1,3-dimethylbutyl)-N'-phenyl-p-phenylenediamine quinone] which results in decreased expression of STK3 mRNA (PMID 38574660)
- [the compound results in increased abundance of N-(1,3-dimethylbutyl)-N'-phenyl-p-phenylenediamine quinone] which results in decreased expression of STK31 mRNA (PMID 38574660)
- [the compound results in increased abundance of N-(1,3-dimethylbutyl)-N'-phenyl-p-phenylenediamine quinone] which results in increased expression of STN1 mRNA (PMID 38574660)
- [the compound results in increased abundance of N-(1,3-dimethylbutyl)-N'-phenyl-p-phenylenediamine quinone] which results in decreased expression of STON1 mRNA (PMID 38574660)
- [the compound results in increased abundance of N-(1,3-dimethylbutyl)-N'-phenyl-p-phenylenediamine quinone] which results in decreased expression of STX12 mRNA (PMID 38574660)
- [the compound results in increased abundance of N-(1,3-dimethylbutyl)-N'-phenyl-p-phenylenediamine quinone] which results in decreased expression of STX7 mRNA (PMID 38574660)
- [the compound results in increased abundance of N-(1,3-dimethylbutyl)-N'-phenyl-p-phenylenediamine quinone] which results in decreased expression of STXBP3 mRNA (PMID 38574660)
- [the compound results in increased abundance of N-(1,3-dimethylbutyl)-N'-phenyl-p-phenylenediamine quinone] which results in decreased expression of SUB1 mRNA (PMID 38574660)
- [the compound results in increased abundance of N-(1,3-dimethylbutyl)-N'-phenyl-p-phenylenediamine quinone] which results in increased expression of SUFU mRNA (PMID 38574660)
- [the compound results in increased abundance of N-(1,3-dimethylbutyl)-N'-phenyl-p-phenylenediamine quinone] which results in decreased expression of SUPT16 mRNA (PMID 38574660)
- [the compound results in increased abundance of N-(1,3-dimethylbutyl)-N'-phenyl-p-phenylenediamine quinone] which results in decreased expression of SV2C mRNA (PMID 38574660)
- [the compound results in increased abundance of N-(1,3-dimethylbutyl)-N'-phenyl-p-phenylenediamine quinone] which results in decreased expression of SVIL mRNA (PMID 38574660)
- [the compound results in increased abundance of N-(1,3-dimethylbutyl)-N'-phenyl-p-phenylenediamine quinone] which results in decreased expression of SYAP1 mRNA (PMID 38574660)
- [the compound results in increased abundance of N-(1,3-dimethylbutyl)-N'-phenyl-p-phenylenediamine quinone] which results in decreased expression of SYBU mRNA (PMID 38574660)
- [the compound results in increased abundance of N-(1,3-dimethylbutyl)-N'-phenyl-p-phenylenediamine quinone] which results in decreased expression of TADA2A mRNA (PMID 38574660)
- [the compound results in increased abundance of N-(1,3-dimethylbutyl)-N'-phenyl-p-phenylenediamine quinone] which results in decreased expression of TAF1 mRNA (PMID 38574660)
- [the compound results in increased abundance of N-(1,3-dimethylbutyl)-N'-phenyl-p-phenylenediamine quinone] which results in increased expression of TAF10 mRNA (PMID 38574660)
- [the compound results in increased abundance of N-(1,3-dimethylbutyl)-N'-phenyl-p-phenylenediamine quinone] which results in decreased expression of TAF4B mRNA (PMID 38574660)
- [the compound results in increased abundance of N-(1,3-dimethylbutyl)-N'-phenyl-p-phenylenediamine quinone] which results in decreased expression of TAF7L mRNA (PMID 38574660)
- [the compound results in increased abundance of N-(1,3-dimethylbutyl)-N'-phenyl-p-phenylenediamine quinone] which results in increased expression of TAFA4 mRNA (PMID 38574660)
- [the compound results in increased abundance of N-(1,3-dimethylbutyl)-N'-phenyl-p-phenylenediamine quinone] which results in decreased expression of TANGO6 mRNA (PMID 38574660)
- [the compound results in increased abundance of N-(1,3-dimethylbutyl)-N'-phenyl-p-phenylenediamine quinone] which results in decreased expression of TBL1X mRNA (PMID 38574660)
- [the compound results in increased abundance of N-(1,3-dimethylbutyl)-N'-phenyl-p-phenylenediamine quinone] which results in increased expression of TBX5 mRNA (PMID 38574660)
- [the compound results in increased abundance of N-(1,3-dimethylbutyl)-N'-phenyl-p-phenylenediamine quinone] which results in decreased expression of TCF12 mRNA (PMID 38574660)
- [the compound results in increased abundance of N-(1,3-dimethylbutyl)-N'-phenyl-p-phenylenediamine quinone] which results in increased expression of TCTE1 mRNA (PMID 38574660)
- [the compound results in increased abundance of N-(1,3-dimethylbutyl)-N'-phenyl-p-phenylenediamine quinone] which results in increased expression of TCTE3 mRNA (PMID 38574660)
- [the compound results in increased abundance of N-(1,3-dimethylbutyl)-N'-phenyl-p-phenylenediamine quinone] which results in increased expression of TEDC1 mRNA (PMID 38574660)
- [the compound results in increased abundance of N-(1,3-dimethylbutyl)-N'-phenyl-p-phenylenediamine quinone] which results in increased expression of TENT5B mRNA (PMID 38574660)
- [the compound results in increased abundance of N-(1,3-dimethylbutyl)-N'-phenyl-p-phenylenediamine quinone] which results in increased expression of TEPP mRNA (PMID 38574660)
- [the compound results in increased abundance of N-(1,3-dimethylbutyl)-N'-phenyl-p-phenylenediamine quinone] which results in increased expression of TESHL mRNA (PMID 38574660)
- [the compound results in increased abundance of N-(1,3-dimethylbutyl)-N'-phenyl-p-phenylenediamine quinone] which results in decreased expression of TET3 mRNA (PMID 38574660)
- [the compound results in increased abundance of N-(1,3-dimethylbutyl)-N'-phenyl-p-phenylenediamine quinone] which results in decreased expression of TEX11 mRNA (PMID 38574660)
- [the compound results in increased abundance of N-(1,3-dimethylbutyl)-N'-phenyl-p-phenylenediamine quinone] which results in decreased expression of TEX13B mRNA (PMID 38574660)
- [the compound results in increased abundance of N-(1,3-dimethylbutyl)-N'-phenyl-p-phenylenediamine quinone] which results in decreased expression of TEX16 mRNA (PMID 38574660)
- [the compound results in increased abundance of N-(1,3-dimethylbutyl)-N'-phenyl-p-phenylenediamine quinone] which results in increased expression of TEX22 mRNA (PMID 38574660)
- [the compound results in increased abundance of N-(1,3-dimethylbutyl)-N'-phenyl-p-phenylenediamine quinone] which results in increased expression of TEX37 mRNA (PMID 38574660)
- [the compound results in increased abundance of N-(1,3-dimethylbutyl)-N'-phenyl-p-phenylenediamine quinone] which results in increased expression of TEX46 mRNA (PMID 38574660)
- [the compound results in increased abundance of N-(1,3-dimethylbutyl)-N'-phenyl-p-phenylenediamine quinone] which results in increased expression of TEX51 mRNA (PMID 38574660)
- [the compound results in increased abundance of N-(1,3-dimethylbutyl)-N'-phenyl-p-phenylenediamine quinone] which results in increased expression of THEM6 mRNA (PMID 38574660)
- [the compound results in increased abundance of N-(1,3-dimethylbutyl)-N'-phenyl-p-phenylenediamine quinone] which results in decreased expression of THOC2 mRNA (PMID 38574660)
- [the compound results in increased abundance of N-(1,3-dimethylbutyl)-N'-phenyl-p-phenylenediamine quinone] which results in increased expression of THOP1 mRNA (PMID 38574660)
- [the compound results in increased abundance of N-(1,3-dimethylbutyl)-N'-phenyl-p-phenylenediamine quinone] which results in decreased expression of TIA1 mRNA (PMID 38574660)
- [the compound results in increased abundance of N-(1,3-dimethylbutyl)-N'-phenyl-p-phenylenediamine quinone] which results in decreased expression of TICRR mRNA (PMID 38574660)

Compound: N-(1,3-dimethylbutyl)-N'-phenyl-1,4-phenylenediamine (MeSH C016096)
